# MV V/P to IFN signaling pathway
KEGG network element N00693, Homo sapiens
Type: Pathogen

## Definition
(V,P) -| JAK1

## Steps
1) (V,P) inhibits JAK1.

## Perturbants
* K22281 (V)  V; measles non-structural protein V
* K19377 (P)  P; Morbillivirus phosphoprotein

## Genes
* JAK1; Janus kinase 1 (GeneID 3716)

## Network maps
* TLR signaling (nt06517)
* Measles virus (MV) (nt06169)

## Pathways
* Measles (hsa05162)

## Diseases
* Measles (H00394)

## References
* Jiang Y et al. Host-Pathogen Interactions in Measles Virus Replication and Anti-Viral Immunity. Viruses 8:308 (2016) doi:10.3390/v8110308
* Caignard G et al. Inhibition of IFN-alpha/beta signaling by two discrete peptides within measles virus V protein that specifically bind STAT1 and STAT2. Virology 383:112-20 (2009) doi:10.1016/j.virol.2008.10.014
* Delpeut S et al. Host factors and measles virus replication. Curr Opin Virol 2:773-83 (2012) doi:10.1016/j.coviro.2012.10.008
